# ARN-3236
Type: synthetic organic

Targets:
1. salt inducible kinase 1 [SIK1] (inhibitor, inhibition, non-selective; pIC50 7.7; human; PMID 26590148)
2. salt inducible kinase 2 [SIK2] (inhibitor, inhibition, non-selective; pIC50 9.0; human; PMID 26590148)
3. SIK family kinase 3 [SIK3] (inhibitor, inhibition; pIC50 8.2; human; PMID 26590148)